Demerecviridae/Grimontviridae nucleoside 2-deoxyribosyltransferase
KEGG ortholog K27955

Functional classification:
  KEGG Orthology (KO) > Not Included in Pathway or Brite > Unclassified: genetic information processing > Viral proteins
